MetaCyc pathway: ammonia oxidation III

3 reactions in ModelSEED biochemistry, ordered through shared intermediates.

1. rxn19165 | AMO | O2 + NH3 + Donor-H2 <=> H2O + Hydroxylamine + Acceptor | EC 1.14.99.39
2. rxn23853 | RXN-3482.c | Pyruvate + Hydroxylamine => H2O + pyruvic oxime
3. rxn23854 | RXN-3483.c | O2 + pyruvic oxime => Pyruvate + Nitrite

Classes: Ammonia Oxidation; Nitrogen Compound Metabolism; Inorganic Nutrient Metabolism; Degradation/Utilization/Assimilation